MNXR199452: reaction in the MetaNetX namespace

Reaction: H2 + 2 Acceptor = 2 a reduced one electron carrier
Not balanced or not checked.

The same reaction in each source database:
- MetaCyc RXN-22654: H2 + 2 an oxidized electron carrier <=> 2 a reduced one electron carrier
